OptFlux repository model iAbaylyiV4: L-methionine degradation I (to L-homocysteine)
Organism: Acinetobacter baylyi ADP1
1 reaction and 1 gene.
The model file names no subsystems; reactions are grouped by the subsystem or pathway that their identifiers have in BiGG, VMH, KEGG or MetaCyc, so a group may be only a fragment of its pathway.

1. adenosylhomocysteinase (ADENOSYLHOMOCYSTEINASE-RXN)
   s-adenosyl-homocysteine + h2o → adenosine + homocysteine  (cytosol)
   Genes: ahcY [ACIAD2282]